# 15-cis-Phytoene <=> 9,9'-dicis-zeta-Carotene
KEGG reaction R07510

## Equation
15-cis-Phytoene <=> 9,9'-dicis-zeta-Carotene

## Compounds
  15-cis-Phytoene (C05421, C40H64)
  9,9'-dicis-zeta-Carotene (C15857, C40H60)

## Substrate-product pairs
  15-cis-Phytoene / 9,9'-dicis-zeta-Carotene (RC01958)

## Enzymes
  (EC 1.14.99.-)

## Orthologs
  15-cis-phytoene desaturase (PDS, crtP, K02293): Arabidopsis PDS3

## Comment
  phytoene dehydrogenase(crtP)
  multi-step reaction
  incomplete reaction
